Protein: RNF146 (ring finger protein 146)
Organism: Homo sapiens
Source: PhosphoSitePlus regulatory sites
Protein type: EC 6.3.2.-; EC 6.3.2.19; UBIQUITIN LIGASE; Ubiquitin conjugating system; Ubiquitin ligase
UniProt: Q9NTX7

Modified sites with a known effect (2):
- K20 sumoylation: NMLPTNRkANESCSN | function: protein degradation | process: cell growth, induced | note: degradation of Axin and upregulation of ?-catenin, progression of HCC cells, abolishing RNF146 SUMOylation inhibits HCC cell tumorigenesis | PMID 37029301
- K176 sumoylation: DIIDIPKkGVAGLRL | function: protein degradation | process: cell growth, induced | note: degradation of Axin and upregulation of ?-catenin, progression of HCC cells, abolishing RNF146 SUMOylation inhibits HCC cell tumorigenesis | PMID 37029301
